Zap70 (zeta-chain (TCR) associated protein kinase)
Mus musculus, PhosphoSitePlus regulatory sites

Protein type: EC 2.7.10.2; KINASE; Kinase, protein; Protein kinase, TK; Protein kinase, tyrosine (non-receptor)
UniProt: P43404

Modified sites with a known effect (6):
- K25 ubiquitylation: AEAEEHLkLAGMADG | domain SH2 | function: protein degradation | PMID 31061531
- Y290 phosphorylation: DTLNSDGyTPEPARL | process: signaling pathway regulation | note: regulates TCR signaling | PMID 34452999
- Y314 phosphorylation: MPMDTSVyESPYSDP | function: protein degradation; molecular association, regulation; ubiquitination; protein conformation; phosphorylation | protein binding: CD3Z (induced); VAV1 (induced) | PMID 11828374; 26936881; 35860252
- Y318 phosphorylation: TSVYESPySDPEELK | function: protein degradation; ubiquitination; protein conformation; phosphorylation | process: signaling pathway regulation | note: regulates TCR signaling | PMID 21829558; 34452999; 35860252
- Y492 phosphorylation: LGADDSYyTARSAGK | domain PK_Tyr_Ser-Thr | function: intracellular localization; enzymatic activity, induced | process: signaling pathway regulation | note: weak enzymatic activation; regulates TCR signaling | PMID 15699109; 34452999
- K552 ubiquitylation: PEVLDFIkQGKRMEC | domain PK_Tyr_Ser-Thr | function: protein degradation | PMID 31061531
